Elovl6 (Very long chain fatty acid elongase 6, Q920L5), Mus musculus

Lipid metabolism enzyme curated in SwissLipids (SLP:000000454). Curated reactions: 4.

- hexadecanoyl-CoA + malonyl-CoA + H+ => CoA + CO2 + 3-oxooctadecanoyl-CoA [RHEA:35316]
- (9Z)-hexadecenoyl-CoA + malonyl-CoA + H+ => CO2 + CoA + 3-oxo-(11Z)-octadecenoyl-CoA [RHEA:39676]
- tetradecanoyl-CoA + malonyl-CoA + H+ => CoA + CO2 + 3-oxohexadecanoyl-CoA [RHEA:39168]
- dodecanoyl-CoA + H(+) + malonyl-CoA => 3-oxotetradecanoyl-CoA + CO2 + CoA [RHEA:60141]